Moore2023 - Gloeocapsopsis dulcis model  (BioModels MODEL2303050001): Peptidoglycan biosynthesis
Organism: Gloeocapsopsis dulcis
14 reactions.
The model assigns no subsystems; reactions are grouped by the KEGG pathway of their KEGG reaction, so a group may be only a fragment of its pathway.

reaction | equation | compartment | EC | gene rule | PMID
Undecaprenyl-diphosphate phosphohydrolase | H2O + Bactoprenyl diphosphate → Phosphate + 2 H+ + Undecaprenylphosphate | cytosol | 3.6.1.27 | - | -
UDPMurAc(oyl-L-Ala-D-gamma-Glu-L-Lys-D-Ala-D-Ala):undecaprenyl-phosphate phospho-N-acetylmuramoyl-pentapeptide-transferase | Undecaprenylphosphate + UDPMurAc(oyl-L-Ala-D-gamma-Glu-L-Lys-D-Ala-D-Ala) ⇌ UMP + MurAc(oyl-L-Ala-D-gamma-Glu-L-Lys-D-Ala-D-Ala)-diphospho- undecaprenol | cytosol | 2.7.8.13 | - | -
UDP-N-acetylmuramoyl-L-alanyl-gamma-D-glutamyl-meso-2,6-diaminopimeloyl-D-alanyl-D-alanine:undecaprenyl-phosphate phospho-N-acetylmuramoyl-pentapeptide-transferase | Undecaprenylphosphate + UDP-N-acetylmuramoyl-L-alanyl-D-glutamyl-6-carboxy-L-lysyl-D-alanyl- D-alanine ⇌ UMP + Undecaprenyl-diphospho-N-acetylmuramoyl-L-alanyl-D-glutamyl-meso-2-6-diaminopimeloyl-D-alanyl-D-alanine | cytosol | 2.7.8.13 | - | -
UDP-N-acetyl-D-glucosamine:undecaprenyl-diphospho-N-acetylmuramoyl-L-alanyl-gamma-D-glutamyl-meso-2,6-diaminopimeloyl-D-alanyl-D-alanine 4-beta-N-acetylglucosaminlytransferase | UDP-N-acetylglucosamine + Undecaprenyl-diphospho-N-acetylmuramoyl-L-alanyl-D-glutamyl-meso-2-6-diaminopimeloyl-D-alanyl-D-alanine ⇌ UDP + Undecaprenyl-diphospho-N-acetylmuramoyl--N-acetylglucosamine-L-ala-D-glu-meso-2-6-diaminopimeloyl-D-ala-D-ala | cytosol | 2.4.1.227 | - | -
UDP-N-acetyl-D-glucosamine:N-acetyl-alpha-D-muramyl(oyl-L-Ala-gamma-D-Glu-L-Lys-D-Ala-D-Ala)-diphosphoundecaprenol 4-beta-N-acetylglucosaminlytransferase | UDP-N-acetylglucosamine + MurAc(oyl-L-Ala-D-gamma-Glu-L-Lys-D-Ala-D-Ala)-diphospho- undecaprenol ⇌ UDP + Undecaprenyl-diphospho-N-acetylmuramoyl-(N-acetylglucosamine)-L-alanyl-gamma-D-glutamyl-L-lysyl-D-alanyl-D-alanine | cytosol | 2.4.1.227 | - | -
Undecaprenyl-diphospho-N-acetylmuramoyl-(N-acetylglucosamine)-L-alanyl-gamma-D-glutamyl-L-lysyl-D-alanyl-D-alanine:ammonia ligase (ADP-forming) | ATP + NH3 + Undecaprenyl-diphospho-N-acetylmuramoyl-(N-acetylglucosamine)-L-alanyl-gamma-D-glutamyl-L-lysyl-D-alanyl-D-alanine → ADP + Phosphate + H+ + Undecaprenyl-diphospho-N-acetylmuramoyl-(N-acetylglucosamine)-L-alanyl-D-isoglutaminyl-L-lysyl-D-alanyl-D-alanine | cytosol | 6.3.5.- | - | -
UDP-N-acetylmuramate:L-alanine ligase (ADP-forming) | ATP + L-Alanine + UDP-MurNAc → ADP + Phosphate + H+ + UDP-N-acetylmuramoyl-L-alanine | cytosol | 6.3.2.8 | - | -
UDP-N-acetylmuramoyl-L-alanine:D-glutamate ligase(ADP-forming) | ATP + D-Glutamate + UDP-N-acetylmuramoyl-L-alanine → ADP + Phosphate + H+ + UDP-N-acetylmuramoyl-L-alanyl-D-glutamate | cytosol | 6.3.2.9 | - | -
UDP-N-acetylmuramoyl-L-alanyl-D-glutamate:(L)-meso-2,6-diaminoheptanedioate gamma-ligase (ADP-forming) | ATP + meso-2,6-Diaminopimelate + UDP-N-acetylmuramoyl-L-alanyl-D-glutamate → ADP + Phosphate + H+ + UDP-N-acetylmuramoyl-L-alanyl-D-gamma-glutamyl-meso-2-6-diaminopimelate | cytosol | 6.3.2.13 | - | -
UDP-N-acetylmuramoyl-L-alanyl-D-glutamyl-meso-2,6-diaminoheptanedioate:D-alanyl-D-alanine ligase(ADP-forming) | ATP + Ala-Ala + UDP-N-acetylmuramoyl-L-alanyl-D-gamma-glutamyl-meso-2-6-diaminopimelate → ADP + Phosphate + H+ + UDP-N-acetylmuramoyl-L-alanyl-D-glutamyl-6-carboxy-L-lysyl-D-alanyl- D-alanine | cytosol | 6.3.2.10, 6.3.2.15 | - | -
Phosphoenolpyruvate:UDP-N-acetyl-D-glucosamine 1-carboxyvinyl-transferase | UDP-N-acetylglucosamine + Phosphoenolpyruvate → Phosphate + UDP-N-acetylglucosamine enolpyruvate | cytosol | 2.5.1.7 | - | -
UDP-N-acetylmuramate:NADP+ oxidoreductase | NADP + UDP-MurNAc ⇌ NADPH + H+ + UDP-N-acetylglucosamine enolpyruvate | cytosol | 1.1.1.158, 1.3.1.98 | - | -
D-AlanineD-Alanine ligase (ADP-forming) | ATP + 2 D-Alanine → ADP + Phosphate + H+ + Ala-Ala | cytosol | 6.3.2.4 | - | -
UDP-N-acetylmuramoyl-L-alanyl-D-glutamyl-L-lysine:alanyl-D-alanine | ATP + Ala-Ala + UDP-N-acetylmuramoyl-L-alanyl-gamma-D-glutamyl-L-lysine → ADP + Phosphate + H+ + UDPMurAc(oyl-L-Ala-D-gamma-Glu-L-Lys-D-Ala-D-Ala) | cytosol | 6.3.2.10 | - | -